Pathway figure: SP1-mediated oncogenic mechanism in CRC progression
Paper: SP1-mediated up-regulation of lncRNA TUG1 underlines an oncogenic property in colorectal cancer. Wei Liu, et al. Cell Death Dis. 2022 May;13(5):433. PMC9068916, F7
Candidate Homo sapiens genes, from OCR of the figure and alias matching: SP1, MIR421, KDM2A, TUG1

Caption: TUG1, positively regulated by SP1, could bind to miR-421 to up-regulate KDM2A, thereby activating the ERK pathway and consequently enhancing CRC cell viability and invasion while repressing cell apoptosis.
